LONP2: pathway-derived functional interactions
Reactome functional interaction network. Organism: Homo sapiens.

- LONP2 is functionally linked, without direction, to [same complex, shared input] PEX10, PEX12, PEX13, PEX14, PEX2, PEX5.